The Chloroplast Envelope Anion Channel-forming Tic110 (Tic110) Family (TC 1.A.18)

Transporter Classification Database family. Class 1: Channels/Pores; subclass 1.A: α-Type Channels.

The Tic110 protein of the inner chloroplast envelope membrane is a constituent of the inner membrane protein import apparatus. It has been designated (1) Tic110, (2) IEP110, (3) IAP100 and (4) protein import- related anion channel (PIRAC) by various investigators. It is 996 residues long and exhibits 2 putative TMSs near its N-terminus at positions 74-92 and 101-120. Biochemical analyses suggest that this protein is part of a 600 kDa complex (generated by cross linking an in transit precursor protein to the translocation complex). Most of the Tic110 protein is probably in the intermembrane space (between the outer and inner membranes) (Lübeck et al., 1996). In this system, transport across the outer and inner membranes probably occurs by two independent processes (Kessler and Blobel, 1996).

Tic110 appears to be the protein import-related anion-selective channel. The evidence includes complete inactivation of the channel activity by addition of anti Tic110 antibody. The pore size was estimated to be about 6.5Å (van den Wijngaard and Vredenberg, 1999). Tic110 has two proposed functions with naturally exclusive structures; a protein-conducting channel with 6 TMSs, and a scaffold with 2 N-terminal TMSs followed by a large soluble domain for binding transit peptides and other stromal translocon components. The x-ray structure (4.2Å resolution) of Tic110B and C from Cyanidioschyzon merolae is known (Tsai et al. 2013). The C-terminal half of Tic110 posesses a rod-shaped helix-repeat structure that is too flattened and elongated to be a channel. The structure is most similar to the HEAT-repeat motif that functions as scaffolds for protein-protein interactions (Tsai et al. 2013).

The transport reactions across the chloroplast inner membrane catalyzed by Tic110 are:

(1) anions ⇌ anions

(2) proteins (out) ⇌ proteins (in)